trospium chloride
Homo sapiens, Comparative Toxicogenomics Database, MeSH C003330

Trospium chloride results in decreased activity of protein:
- SLC22A1, SLC22A2, SLCO1A2, SLCO1B1, SLCO1B3 (PMID 25466967)

Trospium chloride results in decreased activity of protein alternative form:
- SLCO1A2 (PMID 25466967)

Interactions in context:
- ABCB1 protein results in increased transport of trospium chloride (PMID 25466967)
- valspodar inhibits the reaction [ABCB1 protein results in increased transport of trospium chloride] (PMID 25466967)
- SLC22A1 protein results in increased metabolism of trospium chloride (PMID 25466967)
- SLCO1A2 protein results in increased metabolism of trospium chloride (PMID 25466967)

Effects on cell and tissue processes:
- trospium chloride results in decreased esophagus smooth muscle contraction, in Esophagus (PMID 9798802)
